Decrease of neuronal network function leads to Impairment, Learning and memory
Key event relationship 359, AOP-Wiki
Upstream event: Decrease of neuronal network function
Downstream event: Impairment, Learning and memory

Taxa (evidence): human (high), rat (high), mouse (high)
Life stages: During brain development (high)
Sex: Mixed (high)

Part of:
- Chronic binding of antagonist to N-methyl-D-aspartate receptors (NMDARs) during brain development induces impairment of learning and memory abilities (AOP 13)
- Binding of electrophilic chemicals to SH(thiol)-group of proteins and /or to seleno-proteins involved in protection against oxidative stress during brain development leads to impairment of learning and memory (AOP 17)
- Inhibition of Na+/I- symporter (NIS) leads to learning and memory impairment (AOP 54)
- Nicotinic acetylcholine receptor activation contributes to abnormal role change within the worker bee caste leading to colony death failure 1 (AOP 78)
- Nicotinic acetylcholine receptor activation contributes to abnormal roll change within the worker bee caste leading to colony loss/failure 2 (AOP 90)
- Binding of chemicals to ionotropic glutamate receptors leads to impairment of learning and memory via loss of drebrin from dendritic spines of neurons (AOP 475)

Description:
Learning and memory is one of the outcomes of the functional expression of neurons and neural networks from mammalian to invertebrates. Damage or destruction of neurons by chemical compounds during development when they are in the process of synapses formation, integration and formation of neural networks, will derange the organization and function of these networks, thereby setting the stage for subsequent impairment of learning and memory. Exposure to the potential developmental toxicants during neuronal differentiation and synaptogenesis will increase risk of functional neuronal network damage leading to learning and memory impairment.
Impairments in learning and memory are measured using behavioral techniques. It is well accepted that these alterations in behavior are the result of structural or functional changes in neurocircuitry. Functional impairments are often measured using field potentials of critical synaptic circuits in hippocampus and cortex. A number of studies have been performed in rodent models that reveal deficits in both excitatory and inhibitory synaptic transmission in the hippocampus as a result of developmental thyroid insufficiency (Wang et al., 2012; Oerbeck et al., 2003; Wheeler et al., 2011; Wheeler et al., 2015; Willoughby et al., 2014; Davenport and Dorcey, 1972; Tamasy et al., 1986; Akaike, 1991; Axelstad et al., 2008; Gilbert and Sui, 2006; Gilbert et al., 2016; Gilbert, 2011; Gilbert et al., 2016). A well-established functional readout of memory at the synaptic level is known as long-term potentiation (LTP) (i.e., a persistent strengthening of synapses based on recent patterns of activity). Deficiencies in LTP are generally regarded as potential substrates of learning and memory impairments. In rodent models where synaptic function is impaired by TH deficiencies, deficits in hippocampus-mediated memory are also prevalent (Gilbert and Sui, 2006; Gilbert et al., 2016; Gilbert, 2011; Gilbert et al., 2016).

Weight of evidence:
A number of studies have consistently reported alterations in synaptic transmission resulting from developmental TH disruption, and leading to decreased cognition.

Biological plausibility:
Long-term potentiation (LTP) is a long-lasting increase in synaptic efficacy and its discovery suggested that changes in synaptic strength could provide the substrate for learning and memory (reviewed in Lynch, 2004). Moreover, LTP is intimately related to the theta rhythm, an oscillation long associated with learning. Learning-induced enhancement in neuronal excitability, a measurement of neural network function, has also been shown in hippocampal neurons following classical conditioning in several experimental approaches (reviewed in Saar and Barkai, 2003).
On the other hand, memory requires the increase in magnitude of excitatory postsynaptic currents (EPSCs) to be developed quickly and to be persistent for few weeks at least without disturbing already potentiated contacts. Once again, a substantial body of evidence has demonstrated that tight connection between LTP and diverse instances of memory exist (reviewed in Lynch, 2004).
A review on Morris water maze (MWM) as a tool to investigate spatial learning and memory in laboratory rats also pointed out that the disconnection between neuronal networks rather than the brain damage of certain regions is responsible for the impairment of MWM performance. Functional integrated neural networks that involve the coordination action of different brain regions are consequently important for spatial learning and MWM performance (D'Hooge and De Deyn, 2001).
Moreover, it is well accepted that alterations in synaptic transmission and plasticity contribute to deficits in cognitive function. There are a number of studies that have linked exposure to TPO inhibitors (e.g., PTU, MMI), as well as iodine deficient diets, to changes in serum TH levels, which result in alterations in both synaptic function and cognitive behaviors (Akaike et al., 1991; Vara et al., 2002; Gilbert and Sui, 2006; Axelstad et al., 2008; Taylor et al., 2008; Gilbert, 2011; Gilbert et al., 2016), described in the indirect KER "Decrease of TH synthesis leads to learning and memory deficits".

Empirical evidence:
Developmental hypothyroidism reduces the functional integrity in brain regions critical for learning and memory. Neurophysiological indices of synaptic transmission of excitatory and inhibitory circuitry are impaired in the hippocampus of hypothyroid animals. Both hippocampal regions (area CA1 and dentate gyrus) exhibit alterations in excitatory and inhibitory synaptic transmission following reductions in serum TH in the pre and early postnatal period (Vara et al., 2002; Sui and Gilbert, 2003; Sui et al., 2005; Gilbert and Sui, 2006; Taylor et al., 2008; Gilbert, 2011; Gilbert et al., 2016). These alterations persist into adulthood despite a recovery to euthyroid conditions in blood. The latter observation indicates that these alterations represent permanent changes in brain function caused by transient hormones insufficiencies induced during critical window of development.
Because the adult hippocampus is involved in learning and memory, it is a brain region of remarkable plasticity. Use-dependent synaptic plasticity is critical during brain development for synaptogenesis and fine tuning of synaptic connectivity. In the adult brain, similar plasticity mechanisms underlie use-dependency that underlies learning and memory, as exhibited in LTP model of synaptic memory. Hypothyroidism during development reduces the capacity for synaptic plasticity in juvenile and adult offspring (Vara et al., 2002; Sui and Gilbert, 2003; Dong et al., 2005; Sui et al., 2005; Gilbert and Sui, 2006; Taylor et al., 2008; Gilbert, 2011; Gilbert et al., 2016). Decrease of neuronal network function and plasticity are observed coincident with deficits in learning tasks that require the hippocampus.
- Wang et al., 2012: This study showed that maternal subclinical hypothyroidism impairs spatial learning in the offspring, as well as the efficacy and optimal time of T4 treatment in pregnancy. Female adult Wistar rats were randomly divided into six groups: control, hypothyroid (H), subclinical hypothyroid (SCH) and SCH treated with T4, starting from GD10, GD13 and GD17, respectively, to restore normal TH levels. Results indicate that progenies of SCH and H groups demonstrated significantly longer mean latency in the water maze test (on the 2nd training day, latency was ~83% higher in H group, and ~50% higher in SCH), and a lower amplification percentage of the amplitude (~15% lower in H group, and 12% lower in SCH), and slope of the field excitatory postsynaptic potential (fEPSP) recording (~20% lower in H group, and 17% lower in SCH), compared to control group. T4 treatment at GD10 and GD13 significantly shortened mean latency and increased the amplification percentage of the amplitude and slope of the fEPSPs of the progeny of rats with subclinical hypothyroidism. However, T4 treatment at GD17 showed only minimal effects on spatial learning in the offspring. Altogether these data indicate direct correlation between decrease of neural network function and learning and memory deficits.
- Liu et al., 2010 This study assessed the effects of hypothyroidism in 60 female rats who were divided into three groups: (i) maternal subclinical hypothyroidism (total thyroidectomy with T4 infusion), (ii) maternal hypothyroidism (total thyroidectomy without T4 infusion), and (iii) control (sham operated). The Morris water maze tests revealed that pups from the subclinical hypothyroidism group showed long-term memory deficits, and a trend toward short-term memory deficits.
- Gilbert and Sui, 2006 Administration of 3 or 10 ppm PTU to pregnant and lactating dams via the drinking water from GD6 until PND30 caused a 47% and 65% reduction in serum T4, in the dams of the low and high-dose groups, respectively. Baseline synaptic transmission was impaired in PTU-exposed animals: mean EPSP slope (by ~60% with 10 ppm PTU) and population spike amplitudes (by ~70% with 10 ppm PTU) in the dentate gyrus were reduced in a dose-dependent manner in adult offspring of PTU-treated dams. High-dose animals (10 ppm) demonstrated very little evidence of learning despite 16 consecutive days of training (~5-fold higher mean latency to find the hidden platform, used as an index of learning).
- Gilbert et al., 2016 Exposure to PTU during development produced dose-dependent reductions in mRNA expression of nerve growth factor (Ngf) in whole hippocampus of neonates. These changes in basal expression persisted to adulthood despite the return to euthyroid conditions in blood. Developmental PTU treatment dramatically reduced the activity-dependent expression of neurotrophins and related genes in neonate hippocampus and was accompanied by deficits in hippocampal-based learning (e.g., mean latency to find a hidden platform, at 2nd trial resulted ~60% higher in rats treated with 10 ppm PTU).
- Gilbert, 2011 Trace fear conditioning deficits to context and to cue reported in animals treated with PTU and who also displayed synaptic transmission and LTP deficits in hippocampus. Baseline synaptic transmission was impaired in PTU-exposed animals (by ~50% in animal treated with 3 ppm PTU). EPSP slope amplitudes in the dentate gyrus were reduced in a dose-dependent manner in adult offspring of PTU-treated dams.
BPA, an environmental toxicant known to inhibit NIS-mediated iodide uptake (Wu Y et al., 2016) has been found to cause learning and memory deficits in rodents as described below:
- Jang et al., 2012 In this study, pregnant female C57BL/6 mice (F0) were exposed to BPA (0.1-10 mg/kg) from gestation day 6 to 17, and female offspring (F2) from F1 generation mice were analysed. Exposure of F0 mice to BPA (10 mg/kg) decreased hippocampal neurogenesis (~ 30% decrease of hippocampal BrdU+ cells vs control) in F2 female mice. High-dose BPA (10 mg/kg) caused neurocognitive deficit (i.e., reduced memory retention) as shown by passive avoidance testing (~ 33% decrease vs control) in F2 mice. Furthermore, 10 mg/kg BPA decreased the hippocampal levels of BDNF (~ 35% lower vs control) in F2 mice. These results suggest that BPA exposure (NIS inhibitor) in pregnant mothers could decrease hippocampal neurogenesis (decreased number of neurons) and cognitive function in future generations.
In humans, the data linking these two specific KE are much more limited, but certainly clear reductions in IQ, with specific impairments in hippocampus-mediated functions have been observed.
- Wheeler et al., 2015 This study assessed hippocampal functioning in adolescents with congenital hypothyroidism (CH), using functional magnetic resonance imaging (fMRI). 14 adolescents with CH and 14 typically developing controls (TDC) were studied. Hippocampal activation was greater for pairs than items in both groups, but this difference was only significant in TDC. When the groups were directly compared, the right anterior hippocampus was the primary region in which the TDC and CH groups differed for this pair memory effect. Results signify that adolescents with CH show abnormal hippocampal functioning during verbal memory processing, in order to compensate for the effects induced by TH deficit in the brain.
- Wheeler et al., 2012 In this study hippocampal neuronal network function was measured based on synaptic performance using fMRI and was altered while subjects engaged in a memory task. Data showed paired word recognition deficits in adolescents with congenital hypothyroidism (N = 14; age range, 11.5-14.7 years) compared with controls (N = 15; age range, 11.2-15.5 years), with no impairment on simple word lists. Analysis of functional magnetic resonance imaging showed that adolescents with congenital hypothyroidism had both increased magnitude of hippocampal activation relative to controls and bilateral hippocampal activation when only the left was observed in controls. Furthermore, the increased activation in the congenital hypothyroidism group was correlated with the severity of the hypothyroidism experienced early in life.
- Willoughby et al., 2013 Analogously, in this study, fMRI revealed increased hippocampus activation with word pair recognition task in CH and children born to women with hypothyroxinemia during midgestation. These differences in functional activation were not seen with single word recognition, but were revealed when retention of word pair associations was probed. The latter is a task requiring engagement of the hippocampus.
A series of important findings suggest that the biochemical changes that happen after induction of LTP also occur during memory acquisition, showing temporality between the two KEs (reviewed in Lynch, 2004).
- Morris et al., 1986 This study found that blocking the NMDA receptor of the neuronal network with AP5 inhibits spatial learning in rats. Most importantly, in the same study they measured brain electrical activity and recorded that this agent also inhibits LTP, however, they have not proven that spatial learning and LTP inhibition are causally related.
Since then a number of NMDA receptor antagonists have been studied towards their ability to induce impairment of learning and memory. It is worth mentioning that similar findings have been found in human subjects:
- Grunwald et al., 1999 By combining behavioural and electrophysiological data from patients with temporal lobe epilepsy exposed to ketamine, involvement of NMDA receptors in human memory processes was demonstrated.
The last KE preceding the AO (learning and memory deficits), i.e. "Decreased Neural Network Function", is also common to the AOP 13, entitled "Chronic binding of antagonist to N-methyl-D-aspartate receptors (NMDARs) during brain development induces impairment of learning and memory abilities" (https://aopwiki.org/aops/13). In this AOP 13, data on lead (Pb) exposure as reference chemical are reported. While these studies do not refer to TH disruption, they provide empirical support for the same KER described in the present AOP.
Pb2+: Exposure to low levels of Pb2+, during early development, has been implicated in long-lasting behavioural abnormalities and cognitive deficits in children (Needleman et al., 1975; Needleman and Gatsonis, 1990; Bellinger et al., 1991; 1992; Baghurst et al., 1992; Leviton et al., 1993; Needleman et al., 1996; Finkelstein et al., 1998; Lanphear et al., 2000; 2005; Canfield et al., 2003; Bellinger 2004; Lanphear et al., 2005; Surkan et al., 2007; Jusko et al., 2008; Neal and Guilarte, 2010) and experimental animals (Brockel and Cory-Slechta, 1998; Murphy and Regan, 1999; Moreira et al., 2001). Multiple lines of evidence suggest that Pb2+ can impair hippocampus-mediated learning in animal models (reviewed in Toscano and Guilarte, 2005).
- Jett et al., 1997 Female rats exposed to Pb2+ through gestation and lactation have shown more severe impairment of memory than male rats with similar Pb2+ exposures.
- De Souza Lisboa et al., 2005 This study reported that exposure to Pb2+ during both pregnancy and lactation caused depressive-like behaviour (detected in the forced swimming test) in female but not male rats.
- Anderson et al., 2012 This study investigated the neurobehavioral outcomes in Pb2+-exposed rats (250, 750 and 1500 ppm Pb2+ acetate in food) during gestation and through weaning and demonstrated that these outcomes are very much influenced by sex and rearing environment. In females, Pb2+ exposure lessened some of the benefits of enriched environment on learning, whereas, in males, enrichment does help to overcome detrimental effects of Pb2+ on learning. Regarding reference memory, environmental enrichment has not been beneficial in females when exposure to Pb2+ occurs, in contrast to males.
- Jaako-Movits et al., 2005 Wistar rat pups were exposed to 0.2% Pb2+ via their dams' drinking water from PND 1 to PND 21 and directly via drinking water from weaning until PND 30. At PND 60 and 80, the neurobehavioural assessment has revealed that developmental Pb2+ exposure induces persistent increase in the level of anxiety and inhibition of contextual fear conditioning. The same behavioural syndrome in rats has been described in Salinas and Huff, 2002.
- Finkelstein et al., 1998 These observations are in agreement with observations on humans, as children exposed to low levels of Pb2+ displayed attention deficit, increased emotional reactivity and impaired memory and learning.
- Kumar and Desiraju, 1992 In Wistar rats fed with lead acetate (400 µg/g body weight/day) from PND 2 until PND 60, EEG findings showed statistically significant reduction in the delta, theta, alpha and beta band EEG spectral power in motor cortex and hippocampus, but not in delta and beta bands power of motor cortex in wakeful state. After 40 days of recovery, animals were assessed for their neurobehaviour, and revealed that Pb2+ treated animals showed more time and sessions in attaining criterion of learning than controls.
Further data obtained using animal behavioral techniques demonstrate that NMDA mediated synaptic transmission is decreased by Pb2+ exposure (Cory-Slechta, 1995; Cohn and Cory-Slechta, 1993 and 1994).
- Xiao et al., 2014 Rat pups from parents exposed to 2 mM PbCl2 three weeks before mating until their weaning (pre-weaning Pb2+) and weaned pups exposed to 2 mM PbCl2 for nine weeks (post-weaning Pb2+) were assessed for their spatial learning and memory by MWM on PND 85-90. The study revealed that both rat pups in pre-weaning Pb2+ and post-weaning Pb2+ groups performed significantly worse than those in the control group. The number of synapses in pre-weaning Pb2+ group increased significantly, but it was still less than that of control group. The number of synapses in post-weaning Pb2+ group was also less than that of control group, although the number of synapses had no differences between post-weaning Pb2+ and control groups before MWM. In both pre-weaning Pb2+ and post-weaning Pb2+ groups, synaptic structural parameters such as thickness of postsynaptic density (PSD), length of synaptic active zone and synaptic curvature increased, whereas width of synaptic cleft decreased compared to controls.
The last KE preceding the AO (learning and memory deficits), i.e. "Decreased Neural Network Function", is also common to the AOP 17, entitled " Binding of electrophilic chemicals to SH(thiol)-group of proteins and /or to seleno-proteins during brain development leads to impairment of learning and memory" (https://aopwiki.org/aops/17). In this AOP 17, data on mercury exposure as reference chemical are reported. While these studies do not refer to TH disruption, they provide empirical support for the same KER described in the present AOP.
Sokolowski et al. 2013. Rats at postnatal day 7 received a single injection of methylmercury (0.6 microgr/g, that caused caspase activation in the hilus of granule cell layer in hippocampus. At PD 21, a decrease in cell number or 22% in hilus and of 27% in granule cell layer, as well as a decreased proliferation of neural precursor cells of 25% were observed. This was associated with a decrease of spatial memory as assessed by Morris water maze.
Eddins et al., 2008. Mice exposed during postnatal week 1-3 to 2-5 mg/kg mercury chloride in 0.01 ml/g of NaCl injectd s.c. The behavioral tests at 3 months of age revealed learning deficits (radial maze), which was associated with increased levels of monoamines in frontal cortex.
Zanoli et al., 1994. Single injection of methylmercury (8 mg/kg by gavage) at gestational day 15. Offsprings analyzed at 14, 21, and 60 days of age exhibited a decrease in the number of muscarinic receptors at 14 and 21 days and a decrease in avoidance latency at 60 days, indicating learning and memory deficits.
Zanoli et al., 2001. Single injection of methylmercury (8 mg/kg) at gestational day 8. Brain was removed at PD 21 and 60. An increase in tryptophan level in hippocampus was detected at both days. At PD 21, a decrease in anthranilic acid and an increase in quinolinic acid was found. No change in glutamic acid nor in aspartic acid were detected.
Montgomery et al., 2008. C57/B6 mice exposed during pregnancy (GD 8-18) with food containing methylmercury (0.01 mg/kg body wheight). Tested when adult, they showed deficits in motor function, coordination, overall activity and impairment in reference memory.
Glover et al., 2009. Balb mice exposed to methylmercury in diet (low dose: 1.5 mg/kg; high dose: 4.5 mg/kg) during 11 weeks (6 weeks prior mating, 3 weeks during gestation and 2 weeks post-partum). Offsprings tested at PD 15 showed an accumulation of Hg in brain (0.08 mg/kg for low dose and 0.25 mg/kg for the high dose). At hte cellular level, there was alterations in gene expression for cytoskeleton, cell processes, cell adhesion, cell differentiation, development), which could be all involved in cellular network formation. This was associated with behavioral impairment, i.e. a decrease in exploratory activity measured in open field.
Onishchenko et al., 2007. Pregnant mice received 0.5 mg methylmercury/kg/day in drinking water from gestational dy 7 until day 7 after delivery. Offspring behavior was monitored at 5-15 and 26-36 weeks of age. Mercury-induced alterations in reference memory were detected.
Cagiano et al., 1990. Pregnant rat received at GD 15 8mg/kg of methylmercury by gavage. Offsprings were tested at day 16, 21 and 60. A reduced functional activity of glutamatergic system associated with disturbances in learning and memory were observed.
Rice, 1992. Female monkeys exposed to 10, 25 and 50 microg/kg/day to methylmercury. Male unexposed. Infants separated from mother at birth and exposed to similar doses did not show gross intellectual impairment, but interferences with temporal discrimination.
Sahin et al., 2016. Exposure of rat pups for 5 weeks or 5 months with mercury chloride (4.6 microg/kg as first injection, followed each day by 0.07 microg/kg/day). Learning and memory impairment measured by passive avoidance and Morris-water-maze was found in 5-weeks group, but not in the 5-month group. This was accompanied by hearing loss.
In humans:
Orenstein et al., 2014. Maternal peripartum hair mercury level was measured to assess prenatal mercury exposure. The concentrations of mercury was found in the range of 0.3-5.1 microg/g, similar to fish eating population in US. However, statistical analyses revealed that each microg/g increase in hair Hg was associated with a decrement in visula memory, learning and verbal memory.
Yorifuji et al., 2011. A survey of the Minamata exposed population made in 1971 to assess pre- and post-natal exposure revealed a methylmercury-induced impairment of intelligence as well as behavioral dysfunction.

Uncertainties and inconsistencies:
One of the most difficult issues for neuroscientists is to link neuronal network function to cognition, including learning and memory. It is still unclear what modifications of neuronal circuits need to happen in order to alter motor behaviour as it is recorded in a learning and memory test (Mayford et al., 2012), meaning that there is no clear understanding about how these two KEs are connected.
The direct relationship of alterations in neural network function and specific cognitive deficits is difficult to ascertain given the many forms that learning and memory can take and the complexity of synaptic interactions in even the simplest brain circuit. Linking of neurophysiological assessments to learning and memory processes have, by necessity, been made across simple monosynaptic connections and largely focused on the hippocampus. Alterations in synaptic function have been found in the absence of behavioral impairments. This may result from measuring only one component in the complex brain circuitry that underlies 'cognition', behavioral tests that are not sufficiently sensitive for the detection of subtle cognitive impairments, and behavioral plasticity whereby tasks are solved by the animal via different strategies developed as a consequence of developmental insult.
Finally, in order to provide empirical support for this KER, data on the effects of lead (Pb) exposure are reported. Several epidemiological studies where Pb2+ exposure levels have been studied in relation to neurobehavioural alterations in children have been reviewed in Koller et al. 2004. This review has concluded that in some occasions there is negative correlation between Pb2+ dose and cognitive deficits of the subjects due to high influence of social and parenting factors in cognitive ability like learning and memory (Koller et al. 2004), meaning that not always Pb2+ exposure is positively associated with learning and memory impairment in children.
Mercury
Olczak et al., 2001. Postnatal exposure of rats to Thimerosal (4 injections with 12, 240, 1440 and 3000 microgHg/kg per injection). Effects were measured in adult, which exhibited alterations in dopaminergic system with decline in the density of striatal D2 receptors, with a higher sensitivity for males. No alterations in spatial learning and memory was observed, but impairments of motor activity, increased anxiety (open fiel measurment), which are other symptoms of autism spectrum disorder.
Franco et al., 2006. Lactational exposure of mice to methylmercury in drinking water (10 mg/L). Analysis at weaning revealed only impairment in motor performances.
Franco et al., 2007. Lactational exposure of mice with mercury chloride (0.5 and 1.5 mg/kg, i.p. injection once a day).. At weaning , animals exhibited an increased level of mercury in cerebellum associated with motor deficit.
Cardenas et al., 2017 showed that maternal red blood cell mercury of 3.8 ng/g was associated to increased DNA methylation of PON1 in umbilical cord blood only in male and observed deficit in cognitive performances, such as visual motor ability, vocabiary and verbal intellgence.

Quantitative understanding:
There is not enough quantitative information how much change decrease of neuronal network functions leads to learning and memory deficits. However, qualitatively is well documented that decrease of LTP is directly linked to learning and memory deficits.
There is very limited information on the degree of quantitative change in neural network function required to alter cognitive behaviors. This is a result of the diversity of methods for measuring both neuronal network function and learning and memory deficits, which hamper cross-study analyses. This highlights the need to develop empirical data based models of this KER. It is well known that the altered balance between excitatory and inhibitory synapses affects learning and memory, although no quantitative data are available.

Taxonomic applicability:
Synaptic transmission and plasticity are achieved via mechanisms common across taxonomies. LTP has been recorded in aplysia, lizards, turtles, birds, mice, guinea pigs, rabbits and rats. Deficiencies in hippocampally based learning and memory following developmental hypothyroidism have been documented mainly in rodents and humans.

References:
Akaike M, Kato, N., Ohno, H., Kobayashi, T. (1991). Hyperactivity and spatial maze learning impairment of adult rats with temporary neonatal hypothyroidism. Neurotoxicol Teratol 13:317-322.
Anderson DW, Pothakos K, Schneider JS. (2012). Sex and rearing condition modify the effects of perinatal lead exposure on learning and memory. Neurotoxicology 33: 985-995.
Axelstad M, Hansen PR, Boberg J, Bonnichsen M, Nellemann C, Lund SP, Hougaard KS, U H. (2008). Developmental neurotoxicity of Propylthiouracil (PTU) in rats: relationship between transient hypothyroxinemia during development and long-lasting behavioural and functional changes. Toxicol Appl Pharmacol 232:1-13.
Baghurst PA, Tong S, Sawyer MG, Burns J, McMichael AJ. (1992). Environmental exposure to lead and children’s intelligence at the age of seven years. The Port Pirie Cohort Study. N Engl J Med. 327: 1279-1284.
Bellinger D, Sloman J, Leviton A, Rabinowitz M, Needleman HL, Waternaux C. (1991). Low-level lead exposure and children's cognitive function in the preschool years. Pediatrics. 87: 219-227.
Bellinger DC, Stiles KM, Needleman HL. (1992). Low-level lead exposure, intelligence and academic achievement: a long-term follow-up study. Pediatrics. 90: 855-861.
Bellinger DC. (2004). Lead. Pediatrics 113: 1016-1022.
Brockel BJ, Cory-Slechta DA. (1998). Lead, attention, and impulsive behavior: changes in a fixed-ratio waiting-for-reward paradigm. Pharmacol Biochem Behav. 60: 545-552.
Cagiano, R., et al. (1990). "Evidence that exposure to methyl mercury during gestation induces behavioral and neurochemical changes in offspring of rats." Neurotoxicol Teratol 12(1): 23-28.
Canfield RL, Henderson CR Jr, Cory-Slechta D, Cox C, Jusko TA, Lanphear BP. (2003). Intellectual impairment in children with blood lead concentrations below 10 μg per deciliter. N Engl J Med. 348: 1517-1526.
Cao X, Huang S, Ruan D. (2008). Enriched environment restores impaired hippocampal long-term potentiation and water maze performance induced by developmental lead exposure in rats. Dev Psychobiol. 50: 307-313.
Cardenas A, Rifas-Shiman SL, Agha G, Hivert MF, Litonjua AA, DeMeo DL, Lin X, Amarasiriwardena CJ, Oken E, Gillman MW, Baccarelli AA., Persistent DNA methylation changes associated with prenatal mercury exposure and cognitive performance during childhood., Sci Rep. 2017 Mar 21;7(1):288. doi: 10.1038/s41598-017-00384-5.
Cohn J, Cory-Slechta DA. (1993). Subsensitivity of lead-exposed rats to the accuracy-impairing and rate-altering effects of MK-801 on a multiple schedule of repeated learning and performance. Brain Res. 600: 208-218.
Cohn J, Cory-Slechta DA. (1994). Lead exposure potentiates the effects of N-methyl-D-asparate on repeated learning. Neurotoxicol Teratol. 16: 455-465.
Cory-Slechta DA. (1995). MK-801 subsensitivity following postweaning lead exposure. Neurotoxicology 16: 83-95.
de Souza Lisboa S F, Gonzalves G, Komatsu F, Salci Queiroz CA, Aparecido Almeida A, Gastaldello Moreira EN. (2005). Developmental lead exposure induces depressive-like behavior in female rats. Drug Chem Toxicol. 28: 67-77.
D'Hooge R, De Deyn PP. (2001). Applications of the Morris water maze in the study of learning and memory. Brain Res Brain Res Rev. 36: 60-90.
Dong J, Yin H, Liu W, Wang P, Jiang Y, Chen J. (2005). Congenital iodine deficiency and hypothyroidism impair LTP and decrease C-fos and C-jun expression in rat hippocampus. Neurotoxicology 26:417-426.
Eddins, D., et al. (2008). "Mercury-induced cognitive impairment in metallothionein-1/2 null mice." Neurotoxicol Teratol 30(2): 88-95.
Finkelstein Y, Markowitz ME, Rosen JF. (1998). Low-level lead-induced neurotoxicity in children: an update on central nervous system effects. Brain Res Rev. 27: 168-176.
Franco, J. L., et al. (2006). "Cerebellar thiol status and motor deficit after lactational exposure to methylmercury." Environ Res 102(1): 22-28.
Franco, J. L., et al. (2007). "Lactational exposure to inorganic mercury: evidence of neurotoxic effects." Neurotoxicol Teratol 29(3): 360-367.
Gilbert ME, Kelly ME, Samsam TE, Goodman JH. (2005). Chronic developmental lead exposure reduces neurogenesis in adult rat hippocampus but does not impair spatial learning. Toxicol Sci. 86: 365-374.
Gilbert ME. (2011). Impact of low-level thyroid hormone disruption induced by propylthiouracil on brain development and function. Toxicol Sci 124:432-445.
Gilbert ME, Sanchez-Huerta K, Wood C. (2016). Mild Thyroid Hormone Insufficiency During Development Compromises Activity-Dependent Neuroplasticity in the Hippocampus of Adult Male Rats. Endocrinology 157:774-787.
Gilbert ME, Sui L. (2006). Dose-dependent reductions in spatial learning and synaptic function in the dentate gyrus of adult rats following developmental thyroid hormone insufficiency. Brain Res 1069:10-22.
Glover, C. N., et al. (2009). "Methylmercury speciation influences brain gene expression and behavior in gestationally-exposed mice pups." Toxicol Sci 110(2): 389-400.
Grunwald T, Beck H, Lehnertz K, Blümcke I, Pezer N, Kurthen M, Fernández G, Van Roost D, Heinze HJ, Kutas M, Elger CE. (1999). Evidence relating human verbal memory to hippocampal N-methyl-D-aspartate receptors. Proc Natl Acad Sci U S A. 96: 12085-12089.
Jaako-Movits K, Zharkovsky T, Romantchik O, Jurgenson M, Merisalu E, Heidmets LT, Zharkovsky A. (2005). Developmental lead exposure impairs contextual fear conditioning and reduces adult hippocampal neurogenesis in the rat brain. Int J Dev Neurosci. 23: 627-635.
Jang YJ, Park HR, Kim TH, Yang WJ, Lee JJ, Choi SY, Oh SB, Lee E, Park JH, Kim HP, Kim HS, Lee J. (2012). High dose bisphenol A impairs hippocampal neurogenesis in female mice across generations. Toxicology. Jun 14;296(1-3):73-82.
Jett DA, Kuhlmann AC, Farmer SJ, Guilarte TR. (1997). Age-dependent effects of developmental lead exposure on performance in the Morris water maze. Pharmacol Biochem Behav. 57: 271-279.
Jusko TA, Henderson CR, Lanphear BP, Cory-Slechta DA, Parsons PJ, Canfield RL. (2008). Blood lead concentrations < 10 microg/dL and child intelligence at 6 years of age. Environ Health Perspect 116:243-248.
Koller K, Brown T, Spurgeon A, Levy L. (2004). Recent developments in low-level lead exposure and intellectual impairment in children. Environ Health Perspect. 112: 987-994.
Kumar MV, Desiraju T. (1992). EEG spectral power reduction and learning disability in rats exposed to lead through postnatal developing age. Indian J Physiol Pharmacol. 36: 15-20.
Lanphear BP, Dietrich K, Auinger P, Cox C. (2000). Cognitive deficits associated with blood lead concentrations <10 microg/dL in US children and adolescents. Public Health Rep. 115: 521-529.
Lanphear BP, Hornung R, Khoury J, Yolton K, Baghurst P, Bellinger DC, Canfield RL, Dietrich KN, Bornschein R, Greene T, Rothenberg SJ, Needleman HL, Schnaas L, Wasserman G, Graziano J, Roberts R. (2005). Low-level environmental lead exposure and children’s intellectual function: an international pooled analysis. Environ Health Perspect. 113: 894-899.
Leviton A, Bellinger D, Allred EH, Rabinowitz M, Needleman H, Schoenbaum S. (1993). Pre- and postnatal low-level lead exposure and children's dysfunction in school. Environ Res 60:30-43.
Liu D, Teng W, Shan Z, Yu X, Gao Y, Wang S, Fan C, Wang H, Zhang H. (2010). The effect of maternal subclinical hypothyroidism during pregnancy on brain development in rat offspring. Thyroid 20:909–915.
Lynch MA. (2004). Long-term potentiation and memory. Physiol Rev. 84: 87-136.
Mayford M, Siegelbaum SA, Kandel ER. (2012). Synapses and memory storage. Cold Spring Harb Perspect Biol. 4. pii: a005751.
Montgomery, K. S., et al. (2008). "Chronic, low-dose prenatal exposure to methylmercury impairs motor and mnemonic function in adult C57/B6 mice." Behav Brain Res 191(1): 55-61.
Moreira EG, Vassilieff I, Vassilieff VS. (2001). Developmental lead exposure: behavioral alterations in the short and long term. Neurotoxicol Teratol. 23: 489-495.
Morris RG, Anderson E, Lynch GS, Baudry M. (1986). Selective impairment of learning and blockade of long-term potentiation by an N-methyl-D-aspartate receptor antagonist, AP5. Nature 319: 774-776.
Murphy KJ, Regan CM. (1999). Low level lead exposure in the early postnatal period results in persisting neuroplastic deficits associated with memory consolidation. J Neurochem. 72: 2099-2104.
Neal AP, Guilarte TR. (2010). Molecular Neurobiology of Lead (Pb2+): Effects on Synaptic Function. Mol Neurobiol. 42: 151-160.
Needleman HL, Epstein S, Carnow B, Scanlon J, Parkinson D, Samuels S, Mazzochi A, David O. (1975). Letter: Blood-lead levels, behaviour and intelligence. Lancet 1: 751-752.
Needleman HL, Gatsonis CA. (1990). Low-level lead exposure and the IQ of children. A meta-analysis of modern studies. Jama 263: 673-678.
Needleman HL, Riess JA, Tobin MJ, Biesecker GE, Greenhouse JB. (1996). Bone Lead Levels and Delinquent Behavior. Jama 275: 363-369.
Olczak, M., et al. (2011). "Persistent behavioral impairments and alterations of brain dopamine system after early postnatal administration of thimerosal in rats." Behav Brain Res 223(1): 107-118.
Onishchenko, N., et al. (2007). "Developmental exposure to methylmercury alters learning and induces depression-like behavior in male mice." Toxicol Sci 97(2): 428-437.
Orenstein, S. T., et al. (2014). "Prenatal organochlorine and methylmercury exposure and memory and learning in school-age children in communities near the New Bedford Harbor Superfund site, Massachusetts." Environ Health Perspect 122(11): 1253-1259.
Rice, D. C. (1992). "Effects of pre- plus postnatal exposure to methylmercury in the monkey on fixed interval and discrimination reversal performance." Neurotoxicology 13(2): 443-452.
Saar D, Barkai E. (2003). Long-term modifications in intrinsic neuronal properties and rule learning in rats. Eur J Neurosci. 17: 2727-2734.
Sahin, D., et al. (2016). "Effects of gestational and lactational exposure to low dose mercury chloride (HgCl2) on behaviour, learning and hearing thresholds in WAG/Rij rats." EXCLI J 15: 391-402.
Salinas JA, Huff NC. (2002). Lead and conditioned fear to contextual and discrete cues. Neurotoxicol Teratol. 24: 541-550.
Sokolowski, K., et al. (2013). "Neural stem cell apoptosis after low-methylmercury exposures in postnatal hippocampus produce persistent cell loss and adolescent memory deficits." Dev Neurobiol 73(12): 936-949.
Surkan PJ, Zhang A, Trachtenberg F, Daniel DB, McKinlay S, Bellinger DC. (2007). Neuropsychological function in children with blood lead levels <10 microg/dL. Neurotoxicology. 28: 1170-1177.
Sui L, Anderson WL, Gilbert ME. (2005). Impairment in short-term but enhanced long-term synaptic potentiation and ERK activation in adult hippocampal area CA1 following developmental thyroid hormone insufficiency. Toxicol Sci 85:647-656.
Sui L, Gilbert ME. (2003). Pre- and postnatal propylthiouracil-induced hypothyroidism impairs synaptic transmission and plasticity in area CA1 of the neonatal rat hippocampus. Endocrinology 144:4195-4203.
Taylor MA, Swant J, Wagner JJ, Fisher JW, Ferguson DC. (2008). Lower thyroid compensatory reserve of rat pups after maternal hypothyroidism: correlation of thyroid, hepatic, and cerebrocortical biomarkers with hippocampal neurophysiology. Endocrinology 149:3521-3530.
Toscano CD, Guilarte TR. (2005). Lead neurotoxicity: From exposure to molecular effects. Brain Res Rev. 49: 529-554.
Vara H, Martinez B, Santos A, Colino A. (2002). Thyroid hormone regulates neurotransmitter release in neonatal rat hippocampus. Neuroscience 110:19-28.
Wang S, Teng W, Gao Y, Fan C, Zhang H, Shan Z. (2012). Early levothyroxine treatment on maternal subclinical hypothyroidism improves spatial learning of offspring in rats. J Neuroendocrinol 24:841–848.
Wheeler SM, McAndrews MP, Sheard ED, Rovet J. (2012). Visuospatial associative memory and hippocampal functioning in congenital hypothyroidism. J Int Neuropsychol Soc 18:49-56.
Wheeler SM, McLelland VC, Sheard E, McAndrews MP, Rovet JF. (2015). Hippocampal Functioning and Verbal Associative Memory in Adolescents with Congenital Hypothyroidism. Front Endocrinol (Lausanne) 6:163.
Willoughby KA, McAndrews MP, Rovet J. (2013). Effects of early thyroid hormone deficiency on children's autobiographical memory performance. J Int Neuropsychol Soc 19:419-429.
Willoughby KA, McAndrews MP, Rovet JF. (2014). Effects of maternal hypothyroidism on offspring hippocampus and memory. Thyroid 24:576-584.
Wu Y, Beland FA1, Fang JL. (2016). Effect of triclosan, triclocarban, 2,2',4,4'-tetrabromodiphenyl ether, and bisphenol A on the iodide uptake, thyroid peroxidase activity, and expression of genes involved in thyroid hormone synthesis. Toxicol In Vitro. Apr;32:310-9.
Xiao Y, Fu H, Han X, Hu X, Gu H, Chen Y, Wei Q, Hu Q. (2014). Role of synaptic structural plasticity in impairments of spatial learning and memory induced by developmental lead exposure in Wistar rats. PLoS One. 23;9(12):e115556.
Xu J, Yan HC, Yang B, Tong LS, Zou YX, Tian Y. (2009). Effects of lead exposure on hippocampal metabotropic glutamate receptor subtype 3 and 7 in developmental rats. J Negat Results Biomed. 8: 5.
Yorifuji, T., et al. (2011). "Long-term exposure to methylmercury and psychiatric symptoms in residents of Minamata, Japan." Environ Int 37(5): 907-913.
Zanoli, P., et al. (1994). "Methyl mercury during late gestation affects temporarily the development of cortical muscarinic receptors in rat offspring." Pharmacol Toxicol 75(5): 261-264.
Zanoli, P., et al. (2001). "Prenatal exposure to methyl mercury in rats: focus on changes in kynurenine pathway." Brain Res Bull 55(2): 235-238.